Protoporphyrin-IX biosynthesis in Helicobacter pylori (strain DSM 105292 / G27)

Class: Porphyrin-containing compound metabolism

Sub-pathway: 5-aminolevulinate from L-glutamyl-tRNA(Glu)
Step 1 of 2: Glutamyl-tRNA reductase, gene hemA (HPG27_219), UniProt B5ZA06, EC 1.2.1.70
  (S)-4-amino-5-oxopentanoate + tRNA(Glu) + NADP(+) = L-glutamyl-tRNA(Glu) + NADPH + H(+) [RHEA:12344]
  Function: Catalyzes the NADPH-dependent reduction of glutamyl-tRNA(Glu) to glutamate 1-semialdehyde (GSA).
  Evidence for the pathway: by sequence model
Step 2 of 2: Glutamate-1-semialdehyde 2,1-aminomutase, gene hemL (HPG27_285), UniProt B5ZA72, EC 5.4.3.8
  (S)-4-amino-5-oxopentanoate = 5-aminolevulinate [RHEA:14265]
  Cofactors: pyridoxal 5'-phosphate
  Location: Cytoplasm
  Evidence for the pathway: by sequence model

Sub-pathway: coproporphyrinogen-III from 5-aminolevulinate
Step 2 of 4: Porphobilinogen deaminase, gene hemC (HPG27_217), UniProt B5ZA04, EC 2.5.1.61
  4 porphobilinogen + H2O = hydroxymethylbilane + 4 NH4(+) [RHEA:13185]
  Cofactors: dipyrromethane
  Function: Tetrapolymerization of the monopyrrole PBG into the hydroxymethylbilane pre-uroporphyrinogen in several discrete steps.
  Evidence for the pathway: by sequence model
Step 4 of 4: Uroporphyrinogen decarboxylase, gene hemE (HPG27_565), UniProt B5Z6X6, EC 4.1.1.37
  uroporphyrinogen III + 4 H(+) = coproporphyrinogen III + 4 CO2 [RHEA:19865]
  Location: Cytoplasm
  Evidence for the pathway: by sequence model
